MNXR168824: reaction in the MetaNetX namespace

Reaction: reduced [NADPH--hemoprotein reductase] (MNXM1090405) + 5alpha-androstane-3beta,17beta-diol (MNXM1107882) + O2 (MNXM735438) = oxidized [NADPH--hemoprotein reductase] (MNXM1090406) + 5alpha-androstane-3beta,6alpha,17beta-triol (MNXM146986) + H2O (WATER)
Not balanced or not checked.
Compounds:
- reduced [NADPH--hemoprotein reductase] (MNXM1090405; rheaG:11964)
- 5alpha-androstane-3beta,17beta-diol (MNXM1107882; chebi:18329), C19H32O2, charge 0, SMILES C[C@]12CC[C@H](O)C[C@@H]1CC[C@@H]1[C@@H]2CC[C@]2(C)[C@@H](O)CC[C@@H]12
- O2 (MNXM735438; chebi:15379), O2, charge 0, SMILES O=O
- oxidized [NADPH--hemoprotein reductase] (MNXM1090406; rheaG:11965)
- 5alpha-androstane-3beta,6alpha,17beta-triol (MNXM146986; chebi:85809), C19H32O3, charge 0, SMILES C[C@]12CC[C@H](O)C[C@@H]1[C@@H](O)C[C@@H]1[C@@H]2CC[C@]2(C)[C@@H](O)CC[C@@H]12
- H2O (WATER; mnx:WATER), H2O, charge 0, SMILES [H]O[H]

The same reaction in each source database:
- Rhea 46200: 5alpha-androstane-3beta,17beta-diol + reduced [NADPH--hemoprotein reductase] + O2 = 5alpha-androstane-3beta,6alpha,17beta-triol + oxidized [NADPH--hemoprotein reductase] + H2O + H(+)
